Complex: MBL-II complex
Species: Homo sapiens
Database: CORUM
Description: MBL-II complexes have the ability to activate C4 of the complement system. MASP-3 (P48740-2) is a splice variant of MASP1.
Functions: complement activation, lectin pathway; innate immune response
Cell line: plasma
Purification: affinity chromatography technology; cosedimentation through density gradient; ion exchange chromatography
Reference: PMID 11485744

Subunits (3):
- MASP1 (MBL associated serine protease 1): Mannan-binding lectin serine protease 1
- MASP2 (MBL associated serine protease 2): Mannan-binding lectin serine protease 2
- MBL2 (mannose binding lectin 2): Mannose-binding protein C
